Reaction: H2O + Agmatine <-> Urea + Putrescine (SABIO-RK)

Arabidopsis thaliana: agmatinase (EC 3.5.3.11), ARGAH2 (Q9ZPF5). Source: Dual functioning of plant arginases provides a third route for putrescine synthesis (PMID 28716421).
  - Agmatine + H2O => Putrescine + Urea; rate law Michaelis-Menten; recombinant; 25 °C; Km(Agmatine) 7.26e-05 ± 1e-05 M, concentration(Agmatine) 1e-05 to 0.00025 M
Rattus norvegicus: arginase (EC 3.5.3.1), Arg1 (P07824). Source: Rat liver arginase: kinetic mechanism, alternate substrates, and inhibitors (PMID 8031143).
  - H2O + Agmatine => Urea + Putrescine; tissue liver; rate law Random Uni Bi; pH 9, 25 °C; kcat/Km(Agmatine) 48 ± 5 M^-1 s^-1, Vmax 1.5e-05 ± 1.667e-06 mol s^-1 g^-1, Km(Agmatine) 0.0108 ± 0.0017 M